Glyceocarpin (cpd11189) in ModelSEED biochemistry

formula C20H20O5, charge 0, mass 340.0; SMILES CC(C)=CCc1cc2c(cc1O)OC[C@@]1(O)c3ccc(O)cc3O[C@@H]21; InChIKey TUXXPRXOVFCNPC-VQTJNVASSA-N

Synonyms: (+)-2-dimethylallyl-3,6a,9-trihydroxypterocarpan; (6aS,11aS)-2-(3-methylbut-2-en-1-yl)-6H-[1]benzofuro[3,2-c]chromene-3,6a,9(11aH)-triol; (6aS,11aS)-2-dimethylallyl-3,6a,9-trihydroxypterocarpan; (6alphaS,11alphaS)-2-dimethylallyl-3,6alpha,9-trihydroxypterocarpan; (6alphaS,11alphaS)-3,6a,9-trihydroxy-2-prenylpterocarpan; 2-Dimethylallyl-(6aS,11aS)-3,6a,9-trihydroxypterocarpan; 2-dimethylallyl-(6aS,11aS)-3,6a,9-trihydroxypterocarpan; 2-dimethylallylglycinol

KEGG C15509; MetaCyc CPD-4404; ChEBI 50118

Formed in:
- DMAPP + (-)-Glycinol => PPi + Glyceocarpin (rxn05032, EC 2.5.1.36)
Consumed in:
- NADPH + O2 + H+ + Glyceocarpin => 2 H2O + NADP + (-)-Glyceollin II (rxn04974, EC 1.14.13.85)
- NADPH + O2 + H+ + Glyceocarpin => 2 H2O + NADP + Glyceollin III (rxn04975, EC 1.14.13.85)
- NADPH + O2 + H+ + Glyceocarpin => 2 H2O + NADP + Glyceollin (rxn07250, EC 1.14.13.85)
- NADPH + O2 + H+ + Glyceocarpin <=> 2 H2O + NADP + C15601 (rxn39805)
- O2 + Glyceocarpin + Reduced flavin <=> 2 H2O + H+ + (-)-Glyceollin II + Flavin (rxn45835)
- O2 + Glyceocarpin + Reduced flavin <=> 2 H2O + H+ + Glyceollin III + Flavin (rxn48040)
- O2 + Glyceocarpin + reduced [NADPH--hemoprotein reductase] <=> 2 H2O + H+ + (-)-Glyceollin II + oxidized [NADPH--hemoprotein reductase] (rxn49737)
- O2 + Glyceocarpin + reduced [NADPH--hemoprotein reductase] <=> 2 H2O + H+ + Glyceollin III + oxidized [NADPH--hemoprotein reductase] (rxn49738)